Data on one enzyme class from the literature (BRENDA)
Reaction: a cyclic alcohol + a quinone = a cyclic ketone + a quinol

Natural substrates and products:
- the localization of the enzyme on the outer surface of the organism is advantageous to facilitate the oxidative fermentation of the cyclic alcohols. Since cyclic alcohols have some biological toxicity to living cells, according to the mechanism of the oxidative fermentation, there is no need to incorporate such toxic compounds into the cytoplasm to oxidize and pump out the oxidation products across the cytoplasmic membrane by the expense of bioenergy. The enzyme not inducible; Gluconobacter frateurii, Gluconobacter frateurii CHM 9 [Moonmangmee 2001]

Substrates and products:
- the enzyme is unable to catalyze the reverse reaction of cyclic ketones or aldehydes to cyclic alcohols. This enzyme oxidizes a wide variety of cyclic alcohols. Some minor enzyme activity is found with aliphatic secondary alcohols and sugar alcohols, but not primary alcohols; Gluconobacter frateurii, Gluconobacter frateurii CHM 9 [Moonmangmee 2001]
- (1R,2R)-trans-1,2-cyclohexanediol + pyrroloquinoline quinone => ? (74% of the activity compared to cyclopentanol); Gluconobacter frateurii, Gluconobacter frateurii CHM 9 [Moonmangmee 2001]
- (1S,2S)-trans-1,2-cyclohexanediol + pyrroloquinoline quinone => ? (11% of the activity compared to cyclopentanol); Gluconobacter frateurii, Gluconobacter frateurii CHM 9 [Moonmangmee 2001]
- (2R,3R)-2,3-butanediol + pyrroloquinoline quinone => ? (41% of the activity compared to cyclopentanol); Gluconobacter frateurii [Moonmangmee 2001]
- 1,2-butanediol + pyrroloquinoline quinone => ? (63% of the activity compared to cyclopentanol); Gluconobacter frateurii [Moonmangmee 2001]
- 1,3-butanediol + pyrroloquinoline quinone => ? (12% of the activity compared to cyclopentanol); Gluconobacter frateurii [Moonmangmee 2001]
- 1,3-cyclopentanediol + pyrroloquinoline quinone => ? (73% of the activity compared to cyclopentanol); Gluconobacter frateurii [Moonmangmee 2001]
- 1,4-cyclohexanediol + pyrroloquinoline quinone => ? (14% of the activity compared to cyclopentanol); Gluconobacter frateurii [Moonmangmee 2001]
- 2,3-butanediol + pyrroloquinoline quinone => ? (186% of the activity compared to cyclopentanol); Gluconobacter frateurii [Moonmangmee 2001]
- 2,4-pentanediol + pyrroloquinoline quinone => ? (16% of the activity compared to cyclopentanol); Gluconobacter frateurii [Moonmangmee 2001]
- 2-butanol + pyrroloquinoline quinone => butane-2-one + reduced pyrroloquinoline quinone (41% of the activity compared to cyclopentanol); Gluconobacter frateurii, Gluconobacter frateurii CHM 9 [Moonmangmee 2001]
- 2-hexanol + pyrroloquinoline quinone => 2-hexanone + pyrroloquinoline quinol (10% of the activity compared to cyclopentanol); Gluconobacter frateurii [Moonmangmee 2001]
- 2-methyl-2,4-pentanediol + pyrroloquinoline quinone => ? (17% of the activity compared to cyclopentanol); Gluconobacter frateurii [Moonmangmee 2001]
- 2-propanol + pyrroloquinoline quinone => acetone + pyrroloquinoline quinol (17% of the activity compared to cyclopentanol); Gluconobacter frateurii [Moonmangmee 2001]
- 3-pentanol + pyrroloquinoline quinone => 3-pentanone + pyrroloquinoline quinol (74% of the activity compared to cyclopentanol); Gluconobacter frateurii [Moonmangmee 2001]
- cis-1,2-cyclohexanediol + pyrroloquinoline quinone => ? (88% of the activity compared to cyclopentanol); Gluconobacter frateurii [Moonmangmee 2001]
- cis-1,2-cyclopentanediol + pyrroloquinoline quinone => ? (181% of the activity compared to cyclopentanol); Gluconobacter frateurii [Moonmangmee 2001]
- cis-4-cyclopentene-1,3-diol + pyrroloquinoline quinone => ? (32% of the activity compared to cyclopentanol); Gluconobacter frateurii [Moonmangmee 2001]
- cyclobutanol + pyrroloquinoline quinone => cyclobutanone + pyrroloquinoline quinol (73% of the activity compared to cyclopentanol); Gluconobacter frateurii [Moonmangmee 2001]
- cyclohexanol + pyrroloquinoline quinone => cyclohexanone + pyrroloquinoline quinol (73% of the activity compared to cyclopentanol); Gluconobacter frateurii [Moonmangmee 2001]
- cyclooctanol + pyrroloquinoline quinone => cyclooctanone + pyrroloquinoline quinol (137% of the activity compared to cyclopentanol); Gluconobacter frateurii [Moonmangmee 2001]
- cyclopentanol + pyrroloquinoline quinone => cyclopentanone + pyrroloquinoline quinol (only pyrroloquinoline quinone is effective as electron acceptor, no activity with FAD, FMN and NAD(P)+); Gluconobacter frateurii [Moonmangmee 2001]
- D-arabitol + pyrroloquinoline quinone => ? (78% of the activity compared to cyclopentanol); Gluconobacter frateurii [Moonmangmee 2001]
- D-mannitol + pyrroloquinoline quinone => ? (25% of the activity compared to cyclopentanol); Gluconobacter frateurii [Moonmangmee 2001]
- D-sorbitol + pyrroloquinoline quinone => ? (34% of the activity compared to cyclopentanol); Gluconobacter frateurii [Moonmangmee 2001]
- glycerol + pyrroloquinoline quinone => ? (59% of the activity compared to cyclopentanol); Gluconobacter frateurii [Moonmangmee 2001]
- meso-erythritol + pyrroloquinoline quinone => ? (100% of the activity compared to cyclopentanol); Gluconobacter frateurii [Moonmangmee 2001]
- ribitol + pyrroloquinoline quinone => ? (34% of the activity compared to cyclopentanol); Gluconobacter frateurii [Moonmangmee 2001]

Cofactors:
- pyrroloquinoline quinone (only pyrroloquinoline quinone is effective as electron acceptor, no activity with FAD, FMN and NAD(P)+); Gluconobacter frateurii [Moonmangmee 2001]

Metals and ions:
- Ca2+ (addition of pyrroloquinoline quinone and Ca2+ converts the apo-enzyme to the holoenzyme); Gluconobacter frateurii [Moonmangmee 2001]

KM:
- 1 mM for Cyclopentanol (pH 5.5, 25°C); Gluconobacter frateurii [Moonmangmee 2001]

Specific activity:
- 44.3 µmol/min/mg; Gluconobacter frateurii [Moonmangmee 2001]

Localisation:
- membrane (localization of the enzyme on the outer surface of the organism is advantageous to facilitate the oxidative fermentation of the cyclic alcohols. Since cyclic alcohols have some biological toxicity to living cells, according to the mechanism of the oxidative fermentation, there is no need to incorporate such toxic compounds into the cytoplasm); Gluconobacter frateurii [Moonmangmee 2001]

Subunits:
- x * 83000, SDS-PAGE; Gluconobacter frateurii [Moonmangmee 2001]

Molecular weight:
- 83000 Da (x * 83000, SDS-PAGE); Gluconobacter frateurii [Moonmangmee 2001]

pH optimum:
- 5.5 (assay at); Gluconobacter frateurii [Moonmangmee 2001]

Temperature optimum:
- 25 °C (assay at); Gluconobacter frateurii [Moonmangmee 2001]

Enzyme: EC 1.1.5.7: cyclic alcohol dehydrogenase (quinone).
Class: Oxidoreductases > Acting on the CH-OH group of donors > With a quinone or similar compound as acceptor
Synonyms: MCAD
Protein:
- CHM 9; Gluconobacter frateurii, Gluconobacter frateurii CHM 9 [Moonmangmee 2001]
Names used:
- MCAD; Gluconobacter frateurii [Moonmangmee 2001]

References:
[Moonmangmee 2001] Moonmangmee, D.; Fujii, Y.; Toyama, H.; Theeragool, G.; Lotong, N.; Matsushita, K.; Adachi, O. Purification and characterization of membrane-bound quinoprotein cyclic alcohol dehydrogenase from Gluconobacter frateurii CHM 9 (2001), Biosci. Biotechnol. Biochem., 65, 2763-2772.